SynGO synapse annotation of Nrxn1
Organism: Mus musculus
Type: Gene Ontology causal activity model
Rationale: Background: this paper reports on the non-conventional role of postsynaptic Nrxn1; neurexin 1 beta in negatively regulating the ability to induce presynaptic differentiation of neuroligin 1. Fig.3: "cis-expression of neurexins reduces synaptogenic activity of neuroligin-1 in hippocampal neurons" Fig.4: "cis-expressed neurexins directly block synaptogenic activity of neuroligin-1" Fig.5: "β-Neurexin overexpression results in upregulation of neuroligins in cis" Fig.6: "Dendritic neurexin expression reduces vGlut1 clustering and neurexin binding in dissociated hippocampal neurons". Experimental description: - The species of overexpressed neurexin 1 beta protein isnot stated in the paper. Authors were contacted (dd. 2/3/2018, [e-mail address]). Answer was: "Hi Pim the transgenic mice expressed a mouse Nrx1beta isoform Best, Peter"

Annotated activities:
1. activity of Nrxn1 [PMID 17360903]
   part of: regulation of presynapse assembly (occurs in glutamatergic synapse (part of hippocampal formation)) [PMID 17360903]

Gene products: Nrxn1